Pathway figure: Cervical cancer in low and middle-income countries
Paper: Cervical cancer in low and middle-income countries. Rodney Hull, et al. Oncol Lett. 2020 Sep;20(3):2058-2074. PMC7400218, F5
Candidate Homo sapiens genes, from OCR of the figure and alias matching: MYD88, RAC1, IRF3, TRAF6, TNF, TLR4
Candidate Mus musculus genes, from OCR of the figure and alias matching: Cd1, Myd88, Rac1, Irf3, Traf6, If2, Tnf

Caption: TLR4 signaling pathways in cervical cancer. (A) Binding of LPS to TLR4 leads to the transmission of signals via MyD88, At the same time the activation of TLR5 leads to increased Nox1 signaling. The primary role of NOX1 is to generate ROS. NOX1 signaling also leads to the inhibition of HIF-1α degradation, which increases the possibly of developing cervical cancer MyD88 signaling in conjunction with NOX1 leads to the activation of transcription factors and Interfrons (IFN), leading to a pro-inflammatory and antiviral response. This pathway demonstrates how inflammation can lead to cancer progression. CD1, cluster differentiation 1; HIF-1α, hypoxia inducible factor 1α; IL-6, interleukin 6; IFN, interferon; IRAK, interleukin-1 receptor-associated kinase; IRF3, interferon regulatory factor 3; LPS, lipopolysaccharides; MyD8, myeloid differentiation primary response 8; MyD88, myeloid differentiation primary response 88; NF-κB, nuclear factor kappa-light-chain-enhancer of activated B cells; Nox1, NADPH oxidase 1; PHDs, propyl hydroxylases; Rac1, ras-related C3 botulinum toxin substrate 1; TAK1, transforming growth factor beta-activated kinase 1; TLR, toll-like receptor; Traf6, tumor necrosis factor receptor (TNFR)-associated factor 6; NADH, nicotinamide adenine dinucleotide hydrogen.
